# 2-chloroadenosine
Type: synthetic organic

Targets:
1. A1 receptor [Adora1] (agonist, non-selective; pKi 8.2; rat; PMID 8441759)
2. A1 receptor [ADORA1] (agonist, full agonist; pKi 5.2-5.6; human; PMID 7798201, 9920910)
3. A2A receptor [Adora2a] (agonist, non-selective; pKi 7.1; rat; PMID 8441759)
4. A2A receptor [ADORA2A] (agonist, full agonist; pKi 6.7-6.8; human; PMID 7775460, 9920286)
5. A2B receptor [ADORA2B] (agonist, full agonist; pKi 4.6-5.0; human; PMID 10496952, 11093773, 6253037)
6. A3 receptor [Adora3] (agonist, non-selective; pKi 5.7; rat; PMID 8022403)